Pathway figure: Nitric Oxide Synthase Regulates Gut Microbiota Homeostasis by ERK-NFKB Pathway in Shrimp
Paper: Nitric Oxide Synthase Regulates Gut Microbiota Homeostasis by ERK-NF-κB Pathway in Shrimp. Pan-Pan Hong, et al. Front Immunol. 2021;12:778098. PMC8678275, F9

Caption: A model for NO signaling in intestinal antibacterial immunity after oral infection of shrimp by V. anguillarum. The pattern recognition receptor on the surface of intestinal cells recognizes pathogen-associated molecular patterns on pathogens and activates signaling. The host-pathogen interactions upregulate NOS in the intestine tissue to release NO, which activates a signaling cascade that leads to the expression of AMPs to defend against pathogens.
